Caption: PS exposed on the surface of the apoptotic cell interacts with and induces oligomerization of PSR-1, which then transduces the “eat-me” signal through interacting with CED-5 and CED-12, leading to the activation of the CED-10 GTPase and membrane extension of the phagocyte to enclose and internalize the apoptotic cell. At least one unknown phagocyte receptor (?) acts in parallel to PSR-1 in this signaling pathway.
Paper: A lysine-rich motif in the phosphatidylserine receptor PSR-1 mediates recognition and removal of apoptotic cells. Hengwen Yang, et al. Nat Commun. 2015;6:5717-5717. PMC4306451, F6
Pathway figure: A lysine-rich motif in the phosphatidylserine receptor PSR-1 mediates recognition and removal of apoptotic cells
